# [8]-Gingerol
KEGG compound C17495
Also called: (8)-Gingerol

Properties:
* Formula: C19H30O4
* Exact mass: 322.2144
* Mol weight: 322.44

Classification:
* Lipids > PK  Polyketides > PK15 Phenolic lipids > PK1502 Alkyl catechols and derivatives
* Phytochemical compounds > Shikimate / acetate-malonate pathway derived compounds > Others > Zingiber derived compounds

Cross-references:
* CAS: 23513-08-8
* PubChem: 96023841
* KNApSAcK: C00031475
* NIKKAJI: J55.618A
